Left side:
- N-acetyl-beta-D-glucosaminyl-(1->4)-1,6-anhydro-N-acetyl-beta-D-muramoyl-L-alanyl-gamma-D-glutamyl-meso-2,6-diaminopimeloyl-D-alanine [tat-BP(2−)] (outside): CHEBI:195208; formula C37H57N7O20, charge -2; SMILES CC(=O)N[C@H]1[C@H](O[C@H]2[C@H](O[C@H](C)C(=O)N[C@@H](C)C(=O)N[C@H](CCC(=O)N[C@@H](CCC[C@@H]([NH3+])C(=O)[O-])C(=O)N[C@H](C)C(=O)[O-])C(=O)[O-])[C@@H](NC(C)=O)[C@@H]3OC[C@H]2O3)O[C@H](CO)[C@@H](O)[C@@H]1O
- n x H(+) [hydron] (outside): CHEBI:15378; formula H, charge 1; SMILES [H+]
Right side:
- N-acetyl-beta-D-glucosaminyl-(1->4)-1,6-anhydro-N-acetyl-beta-D-muramoyl-L-alanyl-gamma-D-glutamyl-meso-2,6-diaminopimeloyl-D-alanine [tat-BP(2−)] (inside): CHEBI:195208; formula C37H57N7O20, charge -2; SMILES CC(=O)N[C@H]1[C@H](O[C@H]2[C@H](O[C@H](C)C(=O)N[C@@H](C)C(=O)N[C@H](CCC(=O)N[C@@H](CCC[C@@H]([NH3+])C(=O)[O-])C(=O)N[C@H](C)C(=O)[O-])C(=O)[O-])[C@@H](NC(C)=O)[C@@H]3OC[C@H]2O3)O[C@H](CO)[C@@H](O)[C@@H]1O
- n x H(+) [hydron] (inside): CHEBI:15378; formula H, charge 1; SMILES [H+]
Reaction SMILES (left to right): [H][C@@]1(O[C@H]2[C@H](O[C@H](C)C(=O)N[C@@H](C)C(=O)N[C@H](CCC(=O)N[C@@H](CCC[C@@H]([NH3+])C(=O)[O-])C(=O)N[C@H](C)C(=O)[O-])C(=O)[O-])[C@@H](NC(C)=O)[C@@H]3OC[C@H]2O3)O[C@H](CO)[C@@H](O)[C@H](O)[C@H]1NC(C)=O.[H+].[H+].[H+].[H+].[H+]>>[H][C@@]1(O[C@H]2[C@H](O[C@H](C)C(=O)N[C@@H](C)C(=O)N[C@H](CCC(=O)N[C@@H](CCC[C@@H]([NH3+])C(=O)[O-])C(=O)N[C@H](C)C(=O)[O-])C(=O)[O-])[C@@H](NC(C)=O)[C@@H]3OC[C@H]2O3)O[C@H](CO)[C@@H](O)[C@H](O)[C@H]1NC(C)=O.[H+].[H+].[H+].[H+].[H+]
Status: approved, transport across a membrane, chemically balanced.

Enzymes curated in Swiss-Prot (4 proteins, 4 organisms):
- Homo sapiens (Human): SLC46A2, Solute carrier family 46 member 2 (Q9BY10; physiological direction left-to-right; experimental; PMID:28539433)
- Mus musculus (Mouse): Slc46a2, Solute carrier family 46 member 2 (Q8CA03; physiological direction left-to-right; experimental; PMID:28539433, PMID:37116499)
- Canis lupus familiaris (Dog) (Canis familiaris): SLC46A2, Solute carrier family 46 member 2 (Q866G7; physiological direction left-to-right; by similarity)
- Drosophila melanogaster (Fruit fly): SLC46, Probable peptidoglycan muropeptide transporter SLC46 (A1Z7R6; physiological direction left-to-right; curator inference; PMID:28539433)

Literature: PMID:12426329, PMID:28539433

These participants make up RHEA:76355: N-acetyl-beta-D-glucosaminyl-(1->4)-1,6-anhydro-N-acetyl-beta-D-muramoyl-L-alanyl-gamma-D-glutamyl-meso-2,6-diaminopimeloyl-D-alanine(out) + n H(+)(out) = N-acetyl-beta-D-glucosaminyl-(1->4)-1,6-anhydro-N-acetyl-beta-D-muramoyl-L-alanyl-gamma-D-glutamyl-meso-2,6-diaminopimeloyl-D-alanine(in) + n H(+)(in)
